Relations of Homo sapiens LINC01265 in Comparative Toxicogenomics Database, through Pathway Commons

LINC01265 is affected by Lactic Acid [PMID 30851411].